beta-1-4-Galactan (cpd36991) in ModelSEED biochemistry

formula C36H60O31R2, charge 0; SMILES *O[C@@H]1O[C@H](CO)[C@H](O[C@@H]2O[C@H](CO)[C@H](O[C@@H]3O[C@H](CO)[C@H](O[C@@H]4O[C@H](CO)[C@H](O[C@@H]5O[C@H](CO)[C@H](O[C@@H]6O[C@H](CO)[C@H](O*)[C@H](O)[C@H]6O)[C@H](O)[C@H]5O)[C@H](O)[C@H]4O)[C@H](O)[C@H]3O)[C@H](O)[C@H]2O)[C@H](O)[C@H]1O

Synonyms: (1,4-beta-D-galactosyl)n; a (1->4)-beta-D-galactan; a (1->4)-beta-D-galactopyranan

MetaCyc beta-1-4-Galactan

Formed in:
- H2O <=> beta-1-4-Galactan (rxn47889, EC 3.2.1.M19)
- H2O + beta-1-4-Galactan <=> Galactose + beta-1-4-Galactan (rxn60818)